L-threonine biosynthesis in Haemophilus influenzae (strain ATCC 51907 / DSM 11121 / KW20 / Rd)

Class: Amino-acid biosynthesis

Sub-pathway: L-threonine from L-aspartate
Step 1 of 5: Bifunctional aspartokinase/homoserine dehydrogenase, gene thrA (HI_0089), UniProt P44505, EC 2.7.2.4, 1.1.1.3
  L-aspartate 4-semialdehyde + NADPH + H(+) => L-homoserine + NADP(+) [RHEA:15761]
  L-aspartate 4-semialdehyde + NADH + H(+) => L-homoserine + NAD(+) [RHEA:15757]
  L-aspartate + ATP => 4-phospho-L-aspartate + ADP [RHEA:23776]
  Cofactors: a metal cation
  Evidence for the pathway: by similarity
Step 2 of 5: Aspartate-semialdehyde dehydrogenase, gene asd (HI_0646), UniProt P44801, EC 1.2.1.11
  L-aspartate 4-semialdehyde + phosphate + NADP(+) = 4-phospho-L-aspartate + NADPH + H(+) [RHEA:24284] PMID:12071715, PMID:15272161
  Evidence for the pathway: by sequence model
Step 3 of 5: Bifunctional aspartokinase/homoserine dehydrogenase, gene thrA (HI_0089), UniProt P44505, EC 2.7.2.4, 1.1.1.3
  L-aspartate 4-semialdehyde + NADPH + H(+) => L-homoserine + NADP(+) [RHEA:15761]
  L-aspartate 4-semialdehyde + NADH + H(+) => L-homoserine + NAD(+) [RHEA:15757]
  L-aspartate + ATP => 4-phospho-L-aspartate + ADP [RHEA:23776]
  Cofactors: a metal cation
  Evidence for the pathway: by similarity
Step 4 of 5: Homoserine kinase, gene thrB (HI_0088), UniProt P44504, EC 2.7.1.39
  L-homoserine + ATP = O-phospho-L-homoserine + ADP + H(+) [RHEA:13985]
  Location: Cytoplasm
  Function: Catalyzes the ATP-dependent phosphorylation of L-homoserine to L-homoserine phosphate.
  Evidence for the pathway: by sequence model
Step 5 of 5: Threonine synthase, gene thrC (HI_0087), UniProt P44503, EC 4.2.3.1
  O-phospho-L-homoserine + H2O = L-threonine + phosphate [RHEA:10840]
  Cofactors: pyridoxal 5'-phosphate
